Reaction: O2 + 4-Ethoxyphenol <-> H2O + 3-Ethoxycatechol (SABIO-RK)
MetaNetX Reaction: MNXR130689

Agaricus bisporus: monophenol monooxygenase (EC 1.14.18.1).
  - 4-Ethoxyphenol + O2 => 3-Ethoxycatechol + H2O; rate law Michaelis-Menten; pH 6.8, 25 °C; Vmax 5.017e-07 ± 3.667e-08 M s^-1, Km(4-Ethoxyphenol) 0.00017 ± 5e-06 M, kcat 132 ± 4.4 s^-1, concentration(unknown compound) 3.8e-09 M, kcat/Km(4-Ethoxyphenol) 7.76e+05 ± 4.8e+04 M^-1 s^-1